Chorismate biosynthesis in Leptospira biflexa serovar Patoc (strain Patoc 1 / Ames)

Class: Metabolic intermediate biosynthesis

Sub-pathway: chorismate from D-erythrose 4-phosphate and phosphoenolpyruvate
Step 5 of 7: Shikimate kinase, gene aroK (LBF_4071), UniProt B0SI62, EC 2.7.1.71
  shikimate + ATP = 3-phosphoshikimate + ADP + H(+) [RHEA:13121]
  Cofactors: Mg(2+)
  Location: Cytoplasm
  Function: Catalyzes the specific phosphorylation of the 3-hydroxyl group of shikimic acid using ATP as a cosubstrate.
  Evidence for the pathway: by sequence model
Step 6 of 7: 3-phosphoshikimate 1-carboxyvinyltransferase, gene aroA (LBF_2518), UniProt B0SDL8, EC 2.5.1.19
  3-phosphoshikimate + phosphoenolpyruvate => 5-O-(1-carboxyvinyl)-3-phosphoshikimate + phosphate [RHEA:21256]
  Location: Cytoplasm
  Evidence for the pathway: by sequence model
Step 7 of 7: Chorismate synthase, gene aroC (LBF_3292), UniProt B0SHV8, EC 4.2.3.5
  5-O-(1-carboxyvinyl)-3-phosphoshikimate = chorismate + phosphate [RHEA:21020]
  Cofactors: FMNH2
  Evidence for the pathway: by sequence model
